Pathway figure: The importance of ribosome production, and the 5S RNP–MDM2 pathway, in health and disease
Paper: The importance of ribosome production, and the 5S RNP–MDM2 pathway, in health and disease. Andria Pelava, et al. Biochem Soc Trans. 2016 Aug 15;44(4):1086-1090. PMC4984446, F1
Possible Homo sapiens genes, matched automatically to the figure's text: RPL11, RPL5, MDM2, PAK1IP1
Possible Mus musculus genes, matched automatically to the figure's text: Rpl11, Rpl5, Mdm2, Pak1ip1

Caption: (A) Schematic representation of ribosome biogenesis and the link between the 5S RNP and MDM2. Three of the rRNAs (18S, 5.8S and 28S) are transcribed by RNA polymerase I (Pol I) in the nucleolus, whereas the 5S rRNA is transcribed by RNA polymerase III (Pol III) in the nucleoplasm. The mature (18S, 5.8S, 28S and 5S) rRNAs and the precursor rRNAs (47S, 21S, 18SE, 32S and 7S) are indicated. The LSU ribosome biogenesis factors PAK1IP1 and PICT1 are shown. (B) Illustration of the 5S RNP interaction with MDM2 and the regulation of p53 signalling in both unstressed and stressed cells; Ub: ubiquitin.
